Increase, DNA methyltransferase inhibition leads to Increase, DNA double-strand breaks
Key event relationship 3098, AOP-Wiki
Upstream event: Increase, DNA methyltransferase inhibition
Downstream event: Increase, DNA double-strand breaks

Part of:
- DNA methyltransferase inhibition leading to population decline (3) (AOP 338)